Pathway figure: Tetrapyrrole biosynthetic pathways
Paper: Surprising roles for bilins in a green alga. Jean-David Rochaix. Proc Natl Acad Sci U S A. 2013 Feb 26;110(9):3218-3219. PMC3587210, F1

Caption: Tetrapyrrole biosynthetic pathways. The heme and chlorophyll biosynthetic pathways diverge at protoporphyrin IX (ProtoIX). The negative feedback of heme on GTR (Glu-tRNA reductase) is indicated. In C. reinhardtii, conversion of protochlorophyllide (PChlide) to chlorophyllide (Chlide) can occur in a light-dependent (marked as “L”) and a light-independent manner (“D”). In the study of Duanmu et al. (), the pathway is perturbed by introducing mammalian biliverdin reductase (BVR) for heme depletion. The activity of HMOX1 and PCYA is demonstrated by introducing cyanobacteriochrome (CBCR) reporter and by showing that it covalently binds PCB chromophore. The different steps affected in the gun and hy mutants are indicated. ALA, δ-aminolevulinic acid; Chl, chlorophyll; CHL H/D/I, Mg-chelatase, subunit H/D/I; FC, Fe-chelatase; GSA, glutamate 1-semialdehyde; PCYA, phytochromobilin synthase.
